MNXR168303: reaction in the MetaNetX namespace

Reaction: 1,2-di-(4Z,7Z,10Z,13Z,16Z,19Z-docosahexaenoyl)-sn-glycerol (MNXM50204) + phosphate (MNXM9) = 1,2-di-(4Z,7Z,10Z,13Z,16Z,19Z-docosahexaenoyl)-sn-glycero-3-phosphate (MNXM67265) + H2O (WATER)
Mass and charge balanced.
Compounds:
- 1,2-di-(4Z,7Z,10Z,13Z,16Z,19Z-docosahexaenoyl)-sn-glycerol (MNXM50204; chebi:82925), C47H68O5, charge 0, SMILES CC/C=C\C/C=C\C/C=C\C/C=C\C/C=C\C/C=C\CCC(=O)OC[C@H](CO)OC(=O)CC/C=C\C/C=C\C/C=C\C/C=C\C/C=C\C/C=C\CC
- phosphate (MNXM9; chebi:43474), HO4P, charge -2, SMILES [H]OP(=O)([O-])[O-]
- 1,2-di-(4Z,7Z,10Z,13Z,16Z,19Z-docosahexaenoyl)-sn-glycero-3-phosphate (MNXM67265; chebi:82924), C47H67O8P, charge -2, SMILES CC/C=C\C/C=C\C/C=C\C/C=C\C/C=C\C/C=C\CCC(=O)OC[C@H](COP(=O)([O-])[O-])OC(=O)CC/C=C\C/C=C\C/C=C\C/C=C\C/C=C\C/C=C\CC
- H2O (WATER; mnx:WATER), H2O, charge 0, SMILES [H]O[H]

The same reaction in each source database:
- Rhea 43252: 1,2-di-(4Z,7Z,10Z,13Z,16Z,19Z-docosahexaenoyl)-sn-glycero-3-phosphate + H2O = 1,2-di-(4Z,7Z,10Z,13Z,16Z,19Z-docosahexaenoyl)-sn-glycerol + phosphate
